8-Hydroxy-2-(di-n-propylamino)tetralin
Rattus norvegicus, Comparative Toxicogenomics Database, MeSH D017371

8-Hydroxy-2-(di-n-propylamino)tetralin binds to protein:
- Htr1a (PMID 11927170)

8-Hydroxy-2-(di-n-propylamino)tetralin results in increased activity of protein:
- Htr1a (PMID 18622176)

Interactions in context:
- 8-Hydroxy-2-(di-n-propylamino)tetralin promotes the reaction [Phenylephrine binds to and results in increased activity of ADRA1A protein] (PMID 16545797)
- 8-Hydroxy-2-(di-n-propylamino)tetralin inhibits the reaction [Haloperidol results in increased expression of ARC mRNA] (PMID 19695244)
- 8-Hydroxy-2-(di-n-propylamino)tetralin inhibits the reaction [CRH protein results in increased secretion of Serotonin] (PMID 14575894)
- 8-Hydroxy-2-(di-n-propylamino)tetralin inhibits the reaction [Haloperidol results in increased expression of FOS mRNA] (PMID 19695244)
- 8-Hydroxy-2-(di-n-propylamino)tetralin inhibits the reaction [Levodopa results in increased expression of FOS protein] (PMID 19115412)
- 8-Hydroxy-2-(di-n-propylamino)tetralin inhibits the reaction [Haloperidol results in increased expression of FOSB mRNA] (PMID 19695244)
- 4-(2'-methoxyphenyl)-1-(2'-(N-(2''-pyridinyl)-4-iodobenzamido)ethyl)piperazine inhibits the reaction [[8-Hydroxy-2-(di-n-propylamino)tetralin binds to and results in increased activity of HTR1A protein] which results in decreased susceptibility to Morphine] (PMID 10640309)
- 8-fluoro-12-(4-methylpiperazin-1-yl)-6H-(1)benzothieno(2,3-b)(1,5)benzodiazepine affects the reaction [8-Hydroxy-2-(di-n-propylamino)tetralin binds to HTR1A protein] (PMID 11927170)
- 8-Hydroxy-2-(di-n-propylamino)tetralin binds to and affects the activity of HTR1A protein (PMID 9809859)
- [8-Hydroxy-2-(di-n-propylamino)tetralin binds to and results in decreased activity of HTR1A protein] which results in increased expression of OXT protein modified form (PMID 22265196)
- [8-Hydroxy-2-(di-n-propylamino)tetralin binds to and results in decreased activity of HTR1A protein] which results in increased expression of POMC protein modified form (PMID 22265196)
- 8-Hydroxy-2-(di-n-propylamino)tetralin binds to and results in increased activity of HTR1A protein (PMID 10665824, 12591222, 15798786)
- [8-Hydroxy-2-(di-n-propylamino)tetralin binds to and results in increased activity of HTR1A protein] which results in decreased susceptibility to 1-(3-chlorophenyl)piperazine (PMID 8539317)
- [8-Hydroxy-2-(di-n-propylamino)tetralin binds to and results in increased activity of HTR1A protein] which results in decreased susceptibility to Apomorphine (PMID 8539317)
- [8-Hydroxy-2-(di-n-propylamino)tetralin binds to and results in increased activity of HTR1A protein] which results in decreased susceptibility to Morphine (PMID 10640309)
- [8-Hydroxy-2-(di-n-propylamino)tetralin binds to and results in increased activity of HTR1A protein] which results in decreased susceptibility to Physostigmine (PMID 8539317)
- [8-Hydroxy-2-(di-n-propylamino)tetralin binds to and results in increased activity of HTR1A protein] which results in increased susceptibility to Serotonin (PMID 16528294)
- [8-Hydroxy-2-(di-n-propylamino)tetralin results in increased activity of HTR1A protein] which results in decreased susceptibility to Pilocarpine (PMID 2533336)
- Cocaine inhibits the reaction [8-Hydroxy-2-(di-n-propylamino)tetralin binds to HTR1A protein] (PMID 9723786)
- Diazinon promotes the reaction [8-Hydroxy-2-(di-n-propylamino)tetralin binds to HTR1A protein] (PMID 17035140)
- Estradiol inhibits the reaction [[8-Hydroxy-2-(di-n-propylamino)tetralin binds to and results in decreased activity of HTR1A protein] which results in increased expression of OXT protein modified form] (PMID 22265196)
- Estradiol inhibits the reaction [[8-Hydroxy-2-(di-n-propylamino)tetralin binds to and results in decreased activity of HTR1A protein] which results in increased expression of POMC protein modified form] (PMID 22265196)
- Fluoxetine inhibits the reaction [8-Hydroxy-2-(di-n-propylamino)tetralin binds to and results in increased activity of HTR1A protein] (PMID 10665824)
- Parathion inhibits the reaction [8-Hydroxy-2-(di-n-propylamino)tetralin binds to HTR1A protein] (PMID 17035140)
- Streptozocin inhibits the reaction [8-Hydroxy-2-(di-n-propylamino)tetralin results in increased activity of HTR1A protein] (PMID 18622176)
- tertatolol inhibits the reaction [[8-Hydroxy-2-(di-n-propylamino)tetralin binds to and results in increased activity of HTR1A protein] which results in decreased susceptibility to Apomorphine] (PMID 8539317)
- tertatolol inhibits the reaction [[8-Hydroxy-2-(di-n-propylamino)tetralin binds to and results in increased activity of HTR1A protein] which results in decreased susceptibility to Physostigmine] (PMID 8539317)
- 8-Hydroxy-2-(di-n-propylamino)tetralin inhibits the reaction [Haloperidol results in increased expression of JUNB mRNA] (PMID 19695244)
- 8-Hydroxy-2-(di-n-propylamino)tetralin inhibits the reaction [Haloperidol results in increased expression of NR4A1 mRNA] (PMID 19695244)
- 8-Hydroxy-2-(di-n-propylamino)tetralin inhibits the reaction [Levodopa results in increased expression of PDYN mRNA] (PMID 19115412)
- SLC6A4 results in increased susceptibility to 8-Hydroxy-2-(di-n-propylamino)tetralin (PMID 18581099)

Effects on cell and tissue processes:
- [8-Hydroxy-2-(di-n-propylamino)tetralin binds to and results in increased activity of HTR1A protein] which results in decreased inhibitory postsynaptic potential, in Periaqueductal Gray, Neurons (PMID 19014464)
- 3-(1-hexylcyclobut-1-yl)-6a,7,8,9,10,10a-hexahydro-6,6-dimethyl-6H-dibenzo(b,d)pyran-1,9 diol promotes the reaction [8-Hydroxy-2-(di-n-propylamino)tetralin results in increased muscle contraction], in Lip (PMID 30460515)
- 8-Hydroxy-2-(di-n-propylamino)tetralin results in increased muscle contraction, in Lip (PMID 30460515)
- Dronabinol promotes the reaction [8-Hydroxy-2-(di-n-propylamino)tetralin results in increased muscle contraction], in Lip (PMID 30460515)
- N-(2-(4-(2-methoxyphenyl)-1-piperazinyl)ethyl)-N-(2-pyridinyl)cyclohexanecarboxamide analog inhibits the reaction [8-Hydroxy-2-(di-n-propylamino)tetralin results in increased muscle contraction], in Lip (PMID 30460515)
- Rimonabant affects the reaction [8-Hydroxy-2-(di-n-propylamino)tetralin results in increased muscle contraction], in Lip (PMID 30460515)
- 1,2-benzisothiazol-3(2H)-one, 2-(4-(4-(7-chloro-2,3-dihydro-1,4-benzodioxin-5-yl)-1-piperazinyl)butyl)-, 1,1-dioxide inhibits the reaction [8-Hydroxy-2-(di-n-propylamino)tetralin affects positive regulation of behavioral fear response] (PMID 9809859)
- 8-Hydroxy-2-(di-n-propylamino)tetralin affects positive regulation of behavioral fear response (PMID 9809859)
- N-(2-(4-(2-methoxyphenyl)-1-piperazinyl)ethyl)-N-(2-pyridinyl)cyclohexanecarboxamide inhibits the reaction [8-Hydroxy-2-(di-n-propylamino)tetralin affects positive regulation of behavioral fear response] (PMID 9809859)
- 8-Hydroxy-2-(di-n-propylamino)tetralin affects regulation of blood pressure, in Cardiovascular System (PMID 15659309)
- 8-Hydroxy-2-(di-n-propylamino)tetralin results in decreased regulation of blood pressure, in Cardiovascular System (PMID 2855330)
- 8-Hydroxy-2-(di-n-propylamino)tetralin results in decreased regulation of blood pressure, in Blood Vessels (PMID 7906241)
- 8-Hydroxy-2-(di-n-propylamino)tetralin affects regulation of heart rate, in Cardiovascular System (PMID 15659309)
- 8-Hydroxy-2-(di-n-propylamino)tetralin results in decreased regulation of heart rate, in Cardiovascular System (PMID 2855330)
- 8-Hydroxy-2-(di-n-propylamino)tetralin results in decreased regulation of heart rate, in Heart (PMID 7906241)
- [Diazinon affects response to xenobiotic stimulus] which results in decreased susceptibility to 8-Hydroxy-2-(di-n-propylamino)tetralin, in Neocortex (PMID 31251962)
